TiaM, Flavin-dependent halogenase (MITE MITE0000413; uniprot E9LIP1, genpept ADU85999.1)

Organism: Dactylosporangium aurantiacum subsp. hamdenensis
Cluster: tiacumicin B (MIBiG BGC0000165)
Cofactors: FAD, NAD
Iterate halogenation of a substrate named "compund 9" defined as unchlorinated tiacumicin B in the tiacumicin B pathway. Non subtrate: free standing orsellinic Acid, I, F.  The flavin auxiliary enzyme is no itdentified yet, therefore flavin-reductase SsuE gen was expressed instead.  

Reaction 1: halogenation. Itarate dichlorination of tiacumicin B precourser
  CCc1cc(O)cc(O)c1C(=O)O[C@H]1[C@H](O)[C@H](OC)[C@H](OC/C2=C/C=C/C[C@H](O)/C(C)=C\[C@H](CC)[C@@H](O[C@@H]3OC(C)(C)[C@@H](OC(=O)C(C)C)[C@H](O)[C@@H]3O)/C(C)=C\C(C)=C\C[C@@H]([C@@H](C)O)OC2=O)O[C@@H]1C => CCc1c(Cl)c(O)c(Cl)c(O)c1C(=O)O[C@H]1[C@H](O)[C@H](OC)[C@H](OC/C2=C/C=C/C[C@H](O)/C(C)=C\[C@H](CC)[C@@H](O[C@@H]3OC(C)(C)[C@@H](OC(=O)C(C)C)[C@H](O)[C@@H]3O)/C(C)=C\C(C)=C\C[C@@H]([C@@H](C)O)OC2=O)O[C@@H]1C (Dichlorination of homo-orsellinic acid moiety)
  reaction SMARTS: [CH3:1][CH2:2][c:3]1[ch:4][c:5]([OH:6])[ch:7][c:8]([OH:9])[c:10]1[C:11](=[O:12])[O:13][C@@H:14]1[C@@H:15]([OH:16])[C@@H:17]([O:18][CH3:19])[C@@H:20]([O:21][CH2:22]/[C:23]2=[C:24]/[CH:25]=[CH:26]/[CH2:27][C@@H:28]([OH:29])/[C:30]([CH3:31])=[CH:32]\[C@@H:33]([CH2:34][CH3:35])[C@@H:36]([O:37][C@@H:38]3[O:39][C:40]([CH3:41])([CH3:42])[C@@H:43]([O:44][C:45](=[O:46])[CH:47]([CH3:48])[CH3:49])[C@@H:50]([OH:51])[C@@H:52]3[OH:53])/[C:54]([CH3:55])=[CH:56]\[C:57]([CH3:58])=[CH:59]\[CH2:60][C@@H:61]([C@@H:62]([CH3:63])[OH:64])[O:65][C:66]2=[O:67])[O:68][C@@H:69]1[CH3:70]>>[CH3:1][CH2:2][c:3]1[c:4](Cl)[c:5]([OH:6])[c:7](Cl)[c:8]([OH:9])[c:10]1[C:11](=[O:12])[O:13][C@@H:14]1[C@@H:15]([OH:16])[C@@H:17]([O:18][CH3:19])[C@@H:20]([O:21][CH2:22]/[C:23]2=[C:24]/[CH:25]=[CH:26]/[CH2:27][C@@H:28]([OH:29])/[C:30]([CH3:31])=[CH:32]\[C@@H:33]([CH2:34][CH3:35])[C@@H:36]([O:37][C@@H:38]3[O:39][C:40]([CH3:41])([CH3:42])[C@@H:43]([O:44][C:45](=[O:46])[CH:47]([CH3:48])[CH3:49])[C@@H:50]([OH:51])[C@@H:52]3[OH:53])/[C:54]([CH3:55])=[CH:56]\[C:57]([CH3:58])=[CH:59]\[CH2:60][C@@H:61]([C@@H:62]([CH3:63])[OH:64])[O:65][C:66]2=[O:67])[O:68][C@@H:69]1[CH3:70]
  evidence: Heterologous expression, In vitro assay, Knock-out studies; doi:10.1021/ja109445q
Reaction 2: halogenation. Itarate chlorination followed by a bromination of tiacumicin B precourser
  CCc1cc(O)cc(O)c1C(=O)O[C@H]1[C@H](O)[C@H](OC)[C@H](OC/C2=C/C=C/C[C@H](O)/C(C)=C\[C@H](CC)[C@@H](O[C@@H]3OC(C)(C)[C@@H](OC(=O)C(C)C)[C@H](O)[C@@H]3O)/C(C)=C\C(C)=C\C[C@@H]([C@@H](C)O)OC2=O)O[C@@H]1C => CCc1c(Cl)c(O)c(Br)c(O)c1C(=O)O[C@H]1[C@H](O)[C@H](OC)[C@H](OC/C2=C/C=C/C[C@H](O)/C(C)=C\[C@H](CC)[C@@H](O[C@@H]3OC(C)(C)[C@@H](OC(=O)C(C)C)[C@H](O)[C@@H]3O)/C(C)=C\C(C)=C\C[C@@H]([C@@H](C)O)OC2=O)O[C@@H]1C (Chlorination and bromination of homo-orsellinic acid moiety)
  reaction SMARTS: [CH3:1][CH2:2][c:3]1[ch:4][c:5]([OH:6])[ch:7][c:8]([OH:9])[c:10]1[C:11](=[O:12])[O:13][C@@H:14]1[C@@H:15]([OH:16])[C@@H:17]([O:18][CH3:19])[C@@H:20]([O:21][CH2:22]/[C:23]2=[C:24]/[CH:25]=[CH:26]/[CH2:27][C@@H:28]([OH:29])/[C:30]([CH3:31])=[CH:32]\[C@@H:33]([CH2:34][CH3:35])[C@@H:36]([O:37][C@@H:38]3[O:39][C:40]([CH3:41])([CH3:42])[C@@H:43]([O:44][C:45](=[O:46])[CH:47]([CH3:48])[CH3:49])[C@@H:50]([OH:51])[C@@H:52]3[OH:53])/[C:54]([CH3:55])=[CH:56]\[C:57]([CH3:58])=[CH:59]\[CH2:60][C@@H:61]([C@@H:62]([CH3:63])[OH:64])[O:65][C:66]2=[O:67])[O:68][C@@H:69]1[CH3:70]>>[CH3:1][CH2:2][c:3]1[c:4](Cl)[c:5]([OH:6])[c:7](Br)[c:8]([OH:9])[c:10]1[C:11](=[O:12])[O:13][C@@H:14]1[C@@H:15]([OH:16])[C@@H:17]([O:18][CH3:19])[C@@H:20]([O:21][CH2:22]/[C:23]2=[C:24]/[CH:25]=[CH:26]/[CH2:27][C@@H:28]([OH:29])/[C:30]([CH3:31])=[CH:32]\[C@@H:33]([CH2:34][CH3:35])[C@@H:36]([O:37][C@@H:38]3[O:39][C:40]([CH3:41])([CH3:42])[C@@H:43]([O:44][C:45](=[O:46])[CH:47]([CH3:48])[CH3:49])[C@@H:50]([OH:51])[C@@H:52]3[OH:53])/[C:54]([CH3:55])=[CH:56]\[C:57]([CH3:58])=[CH:59]\[CH2:60][C@@H:61]([C@@H:62]([CH3:63])[OH:64])[O:65][C:66]2=[O:67])[O:68][C@@H:69]1[CH3:70]
  evidence: Heterologous expression, In vitro assay, Knock-out studies; doi:10.1021/ja109445q
Reaction 3: halogenation. Itarate dibromination of tiacumicin B precourser
  CCc1cc(O)cc(O)c1C(=O)O[C@H]1[C@H](O)[C@H](OC)[C@H](OC/C2=C/C=C/C[C@H](O)/C(C)=C\[C@H](CC)[C@@H](O[C@@H]3OC(C)(C)[C@@H](OC(=O)C(C)C)[C@H](O)[C@@H]3O)/C(C)=C\C(C)=C\C[C@@H]([C@@H](C)O)OC2=O)O[C@@H]1C => CCc1c(Br)c(O)c(Br)c(O)c1C(=O)O[C@H]1[C@H](O)[C@H](OC)[C@H](OC/C2=C/C=C/C[C@H](O)/C(C)=C\[C@H](CC)[C@@H](O[C@@H]3OC(C)(C)[C@@H](OC(=O)C(C)C)[C@H](O)[C@@H]3O)/C(C)=C\C(C)=C\C[C@@H]([C@@H](C)O)OC2=O)O[C@@H]1C (Dibromination of homo-orsellinic acid moiety)
  reaction SMARTS: [CH3:1][CH2:2][c:3]1[ch:4][c:5]([OH:6])[ch:7][c:8]([OH:9])[c:10]1[C:11](=[O:12])[O:13][C@@H:14]1[C@@H:15]([OH:16])[C@@H:17]([O:18][CH3:19])[C@@H:20]([O:21][CH2:22]/[C:23]2=[C:24]/[CH:25]=[CH:26]/[CH2:27][C@@H:28]([OH:29])/[C:30]([CH3:31])=[CH:32]\[C@@H:33]([CH2:34][CH3:35])[C@@H:36]([O:37][C@@H:38]3[O:39][C:40]([CH3:41])([CH3:42])[C@@H:43]([O:44][C:45](=[O:46])[CH:47]([CH3:48])[CH3:49])[C@@H:50]([OH:51])[C@@H:52]3[OH:53])/[C:54]([CH3:55])=[CH:56]\[C:57]([CH3:58])=[CH:59]\[CH2:60][C@@H:61]([C@@H:62]([CH3:63])[OH:64])[O:65][C:66]2=[O:67])[O:68][C@@H:69]1[CH3:70]>>[CH3:1][CH2:2][c:3]1[c:4](Br)[c:5]([OH:6])[c:7](Br)[c:8]([OH:9])[c:10]1[C:11](=[O:12])[O:13][C@@H:14]1[C@@H:15]([OH:16])[C@@H:17]([O:18][CH3:19])[C@@H:20]([O:21][CH2:22]/[C:23]2=[C:24]/[CH:25]=[CH:26]/[CH2:27][C@@H:28]([OH:29])/[C:30]([CH3:31])=[CH:32]\[C@@H:33]([CH2:34][CH3:35])[C@@H:36]([O:37][C@@H:38]3[O:39][C:40]([CH3:41])([CH3:42])[C@@H:43]([O:44][C:45](=[O:46])[CH:47]([CH3:48])[CH3:49])[C@@H:50]([OH:51])[C@@H:52]3[OH:53])/[C:54]([CH3:55])=[CH:56]\[C:57]([CH3:58])=[CH:59]\[CH2:60][C@@H:61]([C@@H:62]([CH3:63])[OH:64])[O:65][C:66]2=[O:67])[O:68][C@@H:69]1[CH3:70]
  evidence: Heterologous expression, In vitro assay, Knock-out studies; doi:10.1021/ja109445q

References: doi:10.1021/ja109445q